Pathway: L-serine biosynthesis
Organism: Methanosarcina acetivorans (strain ATCC 35395 / DSM 2834 / JCM 12185 / C2A)

Class: Amino-acid biosynthesis

Sub-pathway: L-serine from 3-phospho-D-glycerate
Step 2 of 3: Phosphoserine aminotransferase, gene serC (MA_2304), UniProt Q8TNI1, EC 2.6.1.52
  O-phospho-L-serine + 2-oxoglutarate = 3-phosphooxypyruvate + L-glutamate [RHEA:14329]
  4-(phosphooxy)-L-threonine + 2-oxoglutarate = (R)-3-hydroxy-2-oxo-4-phosphooxybutanoate + L-glutamate [RHEA:16573]
  Cofactors: pyridoxal 5'-phosphate
  Location: Cytoplasm
  Function: Catalyzes the reversible conversion of 3-phosphohydroxypyruvate to phosphoserine and of 3-hydroxy-2-oxo-4-phosphonooxybutanoate to phosphohydroxythreonine.
  Evidence for the pathway: by sequence model
